microRNA: hsa-miR-4690-5p
Species: Homo sapiens
Database: miRTarBase
Content: experimentally tested microRNA to target interactions; genes are those of the organism named

Weak evidence from HITS-CLIP, PMID 19536157 (3):
- DKK3 (dickkopf Wnt signaling pathway inhibitor 3)
- UTP15 (UTP15 small subunit processome component)
- TFAP2C (transcription factor AP-2 gamma)

Weak evidence from HITS-CLIP, PMID 23313552 (4):
SFT2D3, SLC1A5, TMEM248, ZC3H4

Weak evidence from HITS-CLIP, PMID 23824327 (7):
- CCDC30 (coiled-coil domain containing 30)
- NDST1 (N-deacetylase and N-sulfotransferase 1)
- AGO1 (argonaute RISC component 1)
- SUGT1 (SGT1 assembly cochaperone of MIS12 kinetochore complex)
- GJD3 (gap junction protein delta 3)
- STK40 (serine/threonine kinase 40)
- UNC93A (unc-93 homolog A)

Weak evidence from HITS-CLIP, PMID 28735896 (1):
- SEC14L6 (SEC14 like lipid binding 6)

Weak evidence from PAR-CLIP, PMID 20371350 (3):
RIMBP3C, VASN, ZSWIM1

Weak evidence from PAR-CLIP, PMID 21572407 (4):
COX6B1, FCF1, PYURF, SERTAD3

Weak evidence from PAR-CLIP, PMID 22012620 (2):
- PKP1 (plakophilin 1)
- REST (RE1 silencing transcription factor)

Weak evidence from PAR-CLIP, PMID 22100165 (1):
- ENTPD7 (ectonucleoside triphosphate diphosphohydrolase 7)

Weak evidence from PAR-CLIP, PMID 23446348 (3):
- BTBD19 (BTB domain containing 19)
- GAS2L3 (growth arrest specific 2 like 3)
- KIF18B (kinesin family member 18B)

Weak evidence from PAR-CLIP, PMID 23592263 (12):
PTP4A1, CYP4A22, DNAJC8, ALDH9A1, ZC3H10, UBALD1, SH3RF1, DCTN4, ZSWIM4, NFAT5, CYP4A11, NFIC

Weak evidence from PAR-CLIP, PMID 23708386 (2):
- IGSF3 (immunoglobulin superfamily member 3)
- ZNRF1 (zinc and ring finger 1)

Weak evidence from PAR-CLIP, PMID 24398324 (1):
NHS

Weak evidence from PAR-CLIP, PMID 26701625 (19):
- ACVRL1 (activin A receptor like type 1)
- AP2S1 (adaptor related protein complex 2 subunit sigma 1)
- ARL2 (ARF like GTPase 2)
- BCL2L2-PABPN1 (BCL2L2-PABPN1 readthrough)
- DIAPH1 (diaphanous related formin 1)
- EPN2 (epsin 2)
- FOXP4 (forkhead box P4)
- LHX6 (LIM homeobox 6)
- LRRC58 (leucine rich repeat containing 58)
- PDXK (pyridoxal kinase)
- PTPN9 (protein tyrosine phosphatase non-receptor type 9)
- RAB1B (RAB1B, member RAS oncogene family)
- SBF1 (SET binding factor 1)
- SLC7A5 (solute carrier family 7 member 5)
- SOCS7 (suppressor of cytokine signaling 7)
- TNPO2 (transportin 2)
- VPS37B (VPS37B subunit of ESCRT-I)
- WASF2 (WASP family member 2)
- ZNF436 (zinc finger protein 436)

Weak evidence from PAR-CLIP, PMID 27292025 (2):
- NF2 (NF2, moesin-ezrin-radixin like (MERLIN) tumor suppressor)
- SERPINA1 (serpin family A member 1)
